EC 1.2.1.13: glyceraldehyde-3-phosphate dehydrogenase (NADP(+)) (phosphorylating)

Other names: NADP-dependent glyceraldehyde-3-phosphate dehydrogenase; triosephosphate dehydrogenase (NADP(+)); triosephosphate dehydrogenase (NADP+)
Class: Oxidoreductases (EC 1.-.-.-) > Acting on the aldehyde or oxo group of donors (EC 1.2.-.-) > With NAD(+) or NADP(+) as acceptor (EC 1.2.1.-)
Reaction catalysed:
- D-glyceraldehyde 3-phosphate + phosphate + NADP(+) = (2R)-3-phospho-glyceroyl phosphate + NADPH + H(+)
Rhea reactions: D-glyceraldehyde 3-phosphate + phosphate + NADP(+) = (2R)-3-phospho-glyceroyl phosphate + NADPH + H(+) (RHEA:10296)
Pathways recorded on its proteins:
- Carbohydrate biosynthesis; Calvin cycle (15)

Swiss-Prot proteins (16 in 11 organisms):
- Arabidopsis thaliana (Mouse-ear cress): GAPA1 (P25856), GAPA2 (Q9LPW0), GAPB (P25857)
- Chlamydomonas reinhardtii (Chlamydomonas smithii): GAPA (P50362)
- Chondrus crispus (Carrageen Irish moss) (Polymorpha crispa): GAPA (P34919)
- Gracilaria gracilis (Red alga): GAPA (P30724)
- Nicotiana tabacum (Common tobacco): GAPA (P09043), GAPB (P09044)
- Pisum sativum (Garden pea) (Lathyrus oleraceus): GAPA (P12858), GAPB (P12859)
- Populus euphratica (Euphrates poplar): P84544
- Scenedesmus vacuolatus (Green alga) (Coelastrella vacuolata): GapA (Q8VXQ9)
- Sinapis alba (White mustard) (Brassica hirta): GAPA (P09672)
- Spinacia oleracea (Spinach): GAPA (P19866), GAPB (P12860)
- Zea mays (Maize): GAPA (P09315)
